A KEGG ortholog group

Functional classification
  KEGG pathway modules > Pathway module > Energy metabolism > Nitrogen metabolism > M00530  Dissimilatory nitrate reduction, nitrate => ammonia
  KEGG pathway modules > Pathway module > Energy metabolism > Nitrogen metabolism > M00529  Denitrification, nitrate => nitrogen

This ortholog is rieske iron-sulfur protein.
KEGG ortholog K15878
Symbol: narB

Cross-references
  COG:

References
  Martinez-Espinosa RM et al. Look on the positive side! The orientation, identification and bioenergetics of 'Archaeal' membrane-bound nitrate reductases. FEMS Microbiol Lett 276:129-39 (2007)
